Subunit: MYL12B
Organism: Homo sapiens

Complexes listed under this subunit:
- HT_DM_Cluster196: MYL12B, PPM1G, PPM1B, MYL12A, MYL9, PPM1A, SLC17A9, SLC17A4 [Compleat; PMID 22036573]